Reaction: formate + L-methionine = N(alpha)-formyl-L-methionine + H2O
Mass and charge balanced.
Compounds:
- formate (MNXM39; chebi:15740), CHO2, charge -1, SMILES [H]C(=O)[O-]
- L-methionine (MNXM738804; chebi:57844), C5H11NO2S, charge 0, SMILES CSCC[C@H]([NH3+])C(=O)[O-]
- N(alpha)-formyl-L-methionine (MNXM734252; chebi:57809), C6H10NO3S, charge -1, SMILES CSCC[C@H](NC=O)C(=O)[O-]
- H2O (WATER; mnx:WATER), H2O, charge 0, SMILES [H]O[H]

The same reaction in each source database:
- KEGG: N-Formylmethionine + H2O <=> Formate + L-Methionine
- MetaCyc: H2O + N-formyl-L-methionine => L-methionine + formate
- Rhea: N(alpha)-formyl-L-methionine + H2O = formate + L-methionine
- SABIO-RK: H2O + N-Formyl-L-methionine = L-Methionine + Formate
- ModelSEED: H2O + N-Formyl-L-methionine = Formate + L-Methionine

Names: N-formyl-L-methionine amidohydrolase; N-Formyl-L-methionine amidohydrolase; R00653; formylmethionine deformylase; peptide deformylase
EC numbers: 3.5.1.31 (formylmethionine deformylase); 3.5.1.88 (peptide deformylase)
Source identifiers: KEGG R00653, MetaCyc FORMYLMETHIONINE-DEFORMYLASE-RXN, Rhea 17781, SABIO-RK 329, ModelSEED rxn00455
MetaNetX MNXR153586
